MRPL17 (mitochondrial ribosomal protein L17)
Signalling relations curated in SPIKE. Organism: Homo sapiens.

Interacts with: HPCAL1 (IP) [PMID 16713569]